A human signalling or metabolic network element (an asterisk marks a variant)

Definition
OA+AcCoA -- (CS,ACLY) >> ACO1/2 >> IDH -> 2OG

Steps
1. OA+AcCoA (Oxaloacetate+Acetyl-CoA) is converted or moved to 2OG (2-Oxoglutarate) by (CS,ACLY), then ACO1/2 (ACO1, ACO2), then IDH (IDH1, IDH2, IDH3A+IDH3B+IDH3G).

Metabolites
Oxaloacetate (C00036)
Acetyl-CoA (C00024)
2-Oxoglutarate (C00026)

Genes
CS; citrate synthase (GeneID 1431)
ACLY; ATP citrate lyase (GeneID 47)
ACO1; aconitase 1 (GeneID 48)
ACO2; aconitase 2 (GeneID 50)
IDH1; isocitrate dehydrogenase (NADP(+)) 1 (GeneID 3417)
IDH2; isocitrate dehydrogenase (NADP(+)) 2 (GeneID 3418)
IDH3A; isocitrate dehydrogenase (NAD(+)) 3 catalytic subunit alpha (GeneID 3419)
IDH3B; isocitrate dehydrogenase (NAD(+)) 3 non-catalytic subunit beta (GeneID 3420)
IDH3G; isocitrate dehydrogenase (NAD(+)) 3 non-catalytic subunit gamma (GeneID 3421)

Name of this network: Citrate cycle, first carbon oxidation
KEGG network element N01604, Homo sapiens
Type: Reference

Network maps
Citrate cycle and pyruvate metabolism (nt06031)

Pathways
Citrate cycle (TCA cycle) (hsa00020)
